Ttc5: innate immunity interactions
Curated in InnateDB. Organism: Mus musculus.

Ttc5 interacts with Irf8 (physical association; Ttc5 dna). chromatin immunoprecipitation array, macrophage, ascites, PMID 21731497